# probable short-chain dehydrogenase (PA3324)

Organism: Pseudomonas aeruginosa PAO1
Location: Cytoplasmic
General function: metabolic process
Specific function: oxidoreductase activity